Curated chemical-gene interactions, Comparative Toxicogenomics Database
Organism: Oryctolagus cuniculus

Interactions in context:
- the compound inhibits the reaction [cypermethrin affects the activity of GOT1 protein] (PMID 12716053)

Compound: Isoflavones (MeSH D007529)
